Curated model of A. baumannii ATCC 19606 (BioModels MODEL2406250008): Pentose phosphate pathway; rn01100 Metabolic pathways; rn01110 Biosynthesis of secondary metabolites; rn01120 Microbial metabolism in diverse environments; rn01200 Carbon metabolism; rn01230 Biosynthesis of amino acids
Organism: Acinetobacter baumannii ATCC 19606 = CIP 70.34 = JCM 6841
2 reactions and 4 genes.

- D-Glyceraldehyde 3-phosphate + Sedoheptulose 7-phosphate ⇌ D-Erythrose 4-phosphate + beta-D-Fructose 6-phosphate in the cytoplasm. sedoheptulose-7-phosphate:D-glyceraldehyde-3-phosphate glyceronetransferase (EC 2.2.1.2), encoded by PROKKA_02584.
- D-Xylulose 5-phosphate + D-Erythrose 4-phosphate ⇌ beta-D-Fructose 6-phosphate + D-Glyceraldehyde 3-phosphate in the cytoplasm. beta-D-Fructose 6-phosphate:D-glyceraldehyde-3-phosphate glycolaldehyde transferase (EC 2.2.1.1), encoded by PROKKA_03138 or (PROKKA_00233 and PROKKA_00232).